Pathway figure: NPD putative biosynthetic pathway
Paper: Metabolomic and transcriptomic data on major metabolic/biosynthetic pathways in workers and soldiers of the termite Prorhinotermes simplex (Isoptera: Rhinotermitidae) and chemical synthesis of intermediates of defensive (E)-nitropentadec-1-ene biosynthesis. Anna Jirošová, et al. Data Brief. 2018 Jun;18:1614-1627. PMC5997979, F7

Caption: NPD putative biosynthetic pathway. (A) The main route, (B) Alternative way for aminoketone (5) biosynthesis.
